Organism: Corynebacterium efficiens YS-314
Source: RegPrecise 3
Regulator type: Transcription factor
Regulation mode: repressor
Size: 3 genes in 1 operons
Method: comparative genomics reconstruction; positions are relative to the first gene's start codon

Regulated operons:
- znuA-znuC-znuB. Site: TGTTGACAATCGTTTCCAATA at 1 (score 5.8). Genes: znuA (CE2512): Zinc ABC transporter, periplasmic-binding protein ZnuA; znuC (CE2513): Zinc ABC transporter, ATP-binding protein ZnuC; znuB (CE2514): Zinc ABC transporter, inner membrane permease protein ZnuB.

Regulon: Zur regulon
Biological process: Zinc homeostasis
Effector: Zinc ion, (Zn2+)
Regulator family: FUR
Regulator locus tag: CE2180
Regulog: Zur - Corynebacteriaceae
